microRNA: mmu-miR-6368
Species: Mus musculus
Database: miRTarBase
Content: experimentally tested microRNA to target interactions; genes are those of the organism named

Repressed targets with strong evidence (1):
- Arid1a (AT-rich interaction domain 1A): Luciferase reporter assay, Western blotting, Immunofluorescence, qRT-PCR, In situ hybridization; PMID 33421208
